Ortholog: activity-regulated cytoskeleton-associated protein
KEGG ortholog K15867
Symbol: ARC

Pathways
  Amphetamine addiction (map05031)

Genes in model organisms
  Homo sapiens (human): ARC
  Mus musculus (house mouse): Arc
  Drosophila melanogaster (fruit fly): Arc1, Arc2
  Rattus norvegicus (rat): Arc

References
  Haug K et al. Mutation screening of the chromosome 8q24.3-human activity-regulated cytoskeleton-associated gene (ARC) in idiopathic generalized epilepsy. Mol Cell Probes 14:255-60 (2000) doi:10.1006/mcpr.2000.0314
  Nishimura M et al. The activity-regulated cytoskeleton-associated (Arc) gene is a new light-inducible early gene in the mouse suprachiasmatic nucleus. Neuroscience 116:1141-7 (2003) doi:10.1016/S0306-4522(02)00786-8
